(3S)-hydroxy-(6Z)-hexadecenoyl-CoA + NAD(+) = 3-oxo-(6Z)-hexadecenoyl-CoA + NADH + H(+)
Rhea reaction RHEA:83139

Participants:
- (3S)-hydroxy-(6Z)-hexadecenoyl-CoA [(3S)-hydroxy-(6Z-hexadecenoyl)-CoA(4−)]: CHEBI:232762; formula C37H60N7O18P3S, charge -4; SMILES CCCCCCCCC/C=C\CC[C@H](O)CC(=O)SCCNC(=O)CCNC(=O)[C@H](O)C(C)(C)COP(=O)([O-])OP(=O)([O-])OC[C@H]1O[C@@H](n2cnc3c(N)ncnc32)[C@H](O)[C@@H]1OP(=O)([O-])[O-]
- NAD(+) [NAD(1−)]: CHEBI:57540; formula C21H26N7O14P2, charge -1; SMILES NC(=O)c1ccc[n+]([C@@H]2O[C@H](COP(=O)([O-])OP(=O)([O-])OC[C@H]3O[C@@H](n4cnc5c(N)ncnc54)[C@H](O)[C@@H]3O)[C@@H](O)[C@H]2O)c1
- 3-oxo-(6Z)-hexadecenoyl-CoA [3-oxo-(6Z)-hexadecenoyl-CoA(4−)]: CHEBI:232763; formula C37H58N7O18P3S, charge -4; SMILES CCCCCCCCC/C=C\CCC(=O)CC(=O)SCCNC(=O)CCNC(=O)[C@H](O)C(C)(C)COP(=O)([O-])OP(=O)([O-])OC[C@H]1O[C@@H](n2cnc3c(N)ncnc32)[C@H](O)[C@@H]1OP(=O)([O-])[O-]
- NADH [NADH(2−)]: CHEBI:57945; formula C21H27N7O14P2, charge -2; SMILES NC(=O)C1=CN([C@@H]2O[C@H](COP(=O)([O-])OP(=O)([O-])OC[C@H]3O[C@@H](n4cnc5c(N)ncnc54)[C@H](O)[C@@H]3O)[C@@H](O)[C@H]2O)C=CC1
- H(+) [hydron]: CHEBI:15378; formula H, charge 1; SMILES [H+]
Reaction SMILES (left to right): CCCCCCCCC/C=C\CC[C@H](O)CC(=O)SCCNC(=O)CCNC(=O)[C@H](O)C(C)(C)COP(=O)([O-])OP(=O)([O-])OC[C@H]1O[C@@H](N2C=NC3=C2N=CN=C3N)[C@H](O)[C@@H]1OP(=O)([O-])[O-].NC(=O)C1=CC=C[N+]([C@@H]2O[C@H](COP(=O)([O-])OP(=O)([O-])OC[C@H]3O[C@@H](N4C=NC5=C4N=CN=C5N)[C@H](O)[C@@H]3O)[C@@H](O)[C@H]2O)=C1>>CCCCCCCCC/C=C\CCC(=O)CC(=O)SCCNC(=O)CCNC(=O)[C@H](O)C(C)(C)COP(=O)([O-])OP(=O)([O-])OC[C@H]1O[C@@H](N2C=NC3=C2N=CN=C3N)[C@H](O)[C@@H]1OP(=O)([O-])[O-].NC(=O)C1=CN([C@@H]2O[C@H](COP(=O)([O-])OP(=O)([O-])OC[C@H]3O[C@@H](N4C=NC5=C4N=CN=C5N)[C@H](O)[C@@H]3O)[C@@H](O)[C@H]2O)C=CC1.[H+]
Status: preliminary, chemically balanced.
Gene Ontology function: GO:0016509 long-chain (3S)-3-hydroxyacyl-CoA dehydrogenase (NAD+) activity
Comment: Inferred from experimental evidence in parent RHEA:52656.
Specific form of: a long-chain (3S)-3-hydroxy fatty acyl-CoA + NAD(+) = a long-chain 3-oxo-fatty acyl-CoA + NADH + H(+) (RHEA:52656)

Enzymes curated in Swiss-Prot (4 proteins, 4 organisms):
- Homo sapiens (Human): HADHA, Trifunctional enzyme subunit alpha, mitochondrial (P40939; physiological direction left-to-right; curator inference; PMID:1550553, PMID:38372965, PMID:8163672, PMID:8651282)
- Mus musculus (Mouse): Hadha, Trifunctional enzyme subunit alpha, mitochondrial (Q8BMS1; physiological direction left-to-right; by similarity)
- Rattus norvegicus (Rat): Hadha, Trifunctional enzyme subunit alpha, mitochondrial (Q64428; physiological direction left-to-right; by similarity)
- Sus scrofa (Pig): HADHA, Trifunctional enzyme subunit alpha, mitochondrial (Q29554; physiological direction left-to-right; by similarity)

Literature: PMID:26474213
